Reaction: 2 NADH + Diacylglyceryl-N,N,N-trimethylhomoserine (18:1(11Z)/18:3(5Z,9Z,12Z)) + O2 = Diacylglyceryl-N,N,N-trimethylhomoserine (18:1(11Z)/18:4(5Z,9Z,12Z,15Z)) + 2 NAD(+) + 2 H2O
Not balanced or not checked.
Compounds:
- NADH (MNXM10; chebi:57945), C21H27N7O14P2, charge -2, SMILES NC(=O)C1=CN([C@@H]2O[C@H](COP(=O)([O-])OP(=O)([O-])OC[C@H]3O[C@@H](N4C=NC5=C4N=CN=C5N)[C@H](O)[C@@H]3O)[C@@H](O)[C@H]2O)C=CC1
- Diacylglyceryl-N,N,N-trimethylhomoserine (18:1(11Z)/18:3(5Z,9Z,12Z)) (MNXM146550; biggM:dgts18111Z1835Z9Z12Z)
- O2 (MNXM735438; chebi:15379), O2, charge 0, SMILES O=O
- Diacylglyceryl-N,N,N-trimethylhomoserine (18:1(11Z)/18:4(5Z,9Z,12Z,15Z)) (MNXM147083; biggM:dgts18111Z1845Z9Z12Z15Z)
- NAD(+) (MNXM8; chebi:57540), C21H26N7O14P2, charge -1, SMILES NC(=O)C1=CC=C[N+]([C@@H]2O[C@H](COP(=O)([O-])OP(=O)([O-])OC[C@H]3O[C@@H](N4C=NC5=C4N=CN=C5N)[C@H](O)[C@@H]3O)[C@@H](O)[C@H]2O)=C1
- H2O (WATER; mnx:WATER), H2O, charge 0, SMILES [H]O[H]

The same reaction in each source database:
- BiGG: 2 H2O H2O + 2 Nicotinamide adenine dinucleotide + Diacylglyceryl-N,N,N-trimethylhomoserine (18:1(11Z)/18:4(5Z,9Z,12Z,15Z)) = 2 Nicotinamide adenine dinucleotide - reduced + O2 O2 + Diacylglyceryl-N,N,N-trimethylhomoserine (18:1(11Z)/18:3(5Z,9Z,12Z))
- ModelSEED: 2 NADH + O2 + 2 H+ + diacylglyceryl-N,N,N-trimethylhomoserine (18:1(11Z)/18:3(5Z,9Z,12Z)) = 2 H2O + 2 NAD + diacylglyceryl-N,N,N-trimethylhomoserine (18:1(11Z)/18:4(5Z,9Z,12Z,15Z))

Names: Linoleate desaturase (18:1(11Z)/18:4(5Z,9Z,12Z,15Z)) (DGTS); linoleate desaturase (18:1(11Z)/18:4(5Z,9Z,12Z,15Z)) (DGTS); R_DGTSDS18111Z1845Z9Z12Z15Z

Source identifiers: BiGG DGTSDS18111Z1845Z9Z12Z15Z, ModelSEED rxn34939
MetaNetX MNXR97336
